Organism: Nicotiana plumbaginifolia (Leadwort-leaved tobacco) (Tex-Mex tobacco)

Sub-pathway: L-valine from pyruvate
Step 1 of 4: Acetolactate synthase small subunit 1, chloroplastic, UniProt Q9SMC2
  Location: Plastid, chloroplast
  Function: Regulatory subunit of acetohydroxy-acid synthase. Probably involved in feedback inhibition by branched-chain amino acids. Not involved in herbicide tolerance.

Pathway: L-valine biosynthesis (amino-acid biosynthesis) in Nicotiana plumbaginifolia (Leadwort-leaved tobacco) (Tex-Mex tobacco).
